MNXR191175: Phosphatidylserine synthase homo sapiens

Reaction: Phosphatidylserine (homo sapiens) + ethanolamine = phosphatidylethanolamine + L-serine
Mass and charge balanced.
Compounds:
- Phosphatidylserine (homo sapiens) (MNXM1108034; biggM:ps_hs), C8H11NO10P*2, charge -1, SMILES [*]C(=O)OCC(COP(=O)([O-])OC[C@H](N)C(=O)O)OC([*])=O
- ethanolamine (MNXM218; chebi:57603), C2H8NO, charge 1, SMILES [NH3+]CCO
- phosphatidylethanolamine (MNXM115; chebi:16038), C7H12NO8P*2, charge 0, SMILES [*]C(=O)OCC(COP(=O)(O)OCCN)OC([*])=O
- L-serine (MNXM737787; chebi:33384), C3H7NO3, charge 0, SMILES [NH3+][C@@H](CO)C(=O)[O-]

The same reaction in each source database:
- BiGG PSSA2_hs (Phosphatidylserine synthase homo sapiens): Ethanolamine + Phosphatidylserine (homo sapiens) = L-Serine + Phosphatidylethanolamine (homo sapiens)
